Utp14b (MGI:MGI:2445092)
Organism: Mus musculus
Type: Gene Ontology causal activity model

Annotated activities:
- Utp14b acts causally upstream of or within spermatogenesis [PMID 15258580]